Kitl
Organism: Mus musculus

Receptors in cell-cell communication lists:
1. Kit (Mast/stem cell growth factor receptor Kit): listed by Baccin 2020, Cain 2020, CellChatDB v2, CellTalkDB, ConnectomeDB2025, Ding 2016, LIANA mouse consensus, NicheNet v1, Skelly 2018, Yuzwa 2016; KIT signalling; secreted signaling; KEGG: mmu04080; Cytokine; both ligand; curators' verdict: correct; PMID 1698556, 1375232, 7680037
2. Epor (Erythropoietin receptor): listed by Baccin 2020, Cain 2020, CellTalkDB, LIANA mouse consensus, NicheNet v1, Skelly 2018, Yuzwa 2016; predicted; Cytokine; both ligand; curators' verdict: incorrect; PMID 11042182, 11124255
3. Lrrn3 (Leucine-rich repeat neuronal protein 3): listed by LIANA mouse consensus
4. Ptpn6 (Tyrosine-protein phosphatase non-receptor type 6): listed by NicheNet v1; predicted